Dqx1 (MGI:MGI:2136388)
Organism: Mus musculus
Type: Gene Ontology causal activity model

Annotated activities:
- Dqx1 has ATP hydrolysis activity [PMID 11353393]